EC 2.1.1.117: (S)-scoulerine 9-O-methyltransferase

Class: Transferases (EC 2.-.-.-) > Transferring one-carbon groups (EC 2.1.-.-) > Methyltransferases (EC 2.1.1.-)
Reaction catalysed:
- (S)-scoulerine + S-adenosyl-L-methionine = (S)-tetrahydrocolumbamine + S-adenosyl-L-homocysteine + H(+)
Rhea reactions: (S)-scoulerine + S-adenosyl-L-methionine = (S)-tetrahydrocolumbamine + S-adenosyl-L-homocysteine + H(+) (RHEA:23808)
Comments:
- The product of this reaction is a precursor for protoberberine alkaloids in plants.
Pathways recorded on its proteins:
- Alkaloid biosynthesis (5)

Swiss-Prot proteins (6 in 2 organisms):
- Coptis japonica (Japanese goldthread): SMT (Q39522)
- Papaver somniferum (Opium poppy): OMT2B (A0A2S1WBY6), OMT3B (A0A2S1WC15), SOMT1 (I3V6A7), SOMT2 (I3PLQ6), SOMT3 (I3PLQ7)
